Curated chemical-gene interactions, Comparative Toxicogenomics Database
Organism: Homo sapiens

The compound results in decreased expression of protein:
- BCL2, PADI4 (PMID 33355008)

The compound results in increased expression of protein:
- BAX (PMID 33355008)

The compound results in increased cleavage of protein:
- CASP3 (PMID 33355008)

The compound results in decreased activity of protein:
- CYP1A1 (PMID 39580082)

Interactions in context:
- the compound inhibits the reaction [[Tetradecanoylphorbol Acetate co-treated with Dimethyl Sulfoxide] results in increased activity of MPO protein] (PMID 38341106)

Effects on cell and tissue processes:
- [the compound affects cellular response to ionizing radiation] which results in increased apoptotic process, in Breast, Cell Line, Tumor (PMID 33355008)
- the compound results in increased apoptotic process, in Breast, Cell Line, Tumor (PMID 33355008)
- [the compound affects cellular response to ionizing radiation] which results in decreased cell chemotaxis, in Breast, Cell Line, Tumor (PMID 33355008)
- the compound results in decreased cell chemotaxis, in Breast, Cell Line, Tumor (PMID 33355008)
- [the compound affects cellular response to ionizing radiation] which results in decreased cell migration, in Breast, Cell Line, Tumor (PMID 33355008)
- the compound results in decreased cell migration, in Breast, Cell Line, Tumor (PMID 33355008)
- [the compound affects cellular response to ionizing radiation] which results in decreased cell population proliferation, in Breast, Cell Line, Tumor (PMID 33355008)
- the compound results in decreased cell population proliferation, in Breast, Cell Line, Tumor (PMID 33355008)
- [the compound affects cellular response to ionizing radiation] which results in decreased cellular metabolic process, in Breast, Cell Line, Tumor (PMID 33355008)
- the compound results in decreased cellular metabolic process, in Breast, Cell Line, Tumor (PMID 33355008)
- the compound affects cellular response to ionizing radiation, in Breast, Cell Line, Tumor (PMID 33355008)
- [the compound affects cellular response to ionizing radiation] which results in decreased expression of BCL2 protein, in Breast, Cell Line, Tumor (PMID 33355008)
- [the compound affects cellular response to ionizing radiation] which results in decreased expression of MMP2 protein, in Breast, Cell Line, Tumor (PMID 33355008)
- [the compound affects cellular response to ionizing radiation] which results in decreased expression of MMP9 protein, in Breast, Cell Line, Tumor (PMID 33355008)
- [the compound affects cellular response to ionizing radiation] which results in decreased expression of PADI4 protein, in Breast, Cell Line, Tumor (PMID 33355008)
- [the compound affects cellular response to ionizing radiation] which results in decreased expression of SQSTM1 protein, in Breast, Cell Line, Tumor (PMID 33355008)
- [the compound affects cellular response to ionizing radiation] which results in increased cleavage of CASP3 protein, in Breast, Cell Line, Tumor (PMID 33355008)
- [the compound affects cellular response to ionizing radiation] which results in increased DNA catabolic process, endonucleolytic, in Breast, Cell Line, Tumor (PMID 33355008)
- [[the compound affects cellular response to ionizing radiation] which results in increased DNA catabolic process, endonucleolytic] which results in increased expression of H2AX protein, in Breast, Cell Line, Tumor (PMID 33355008)
- [the compound affects cellular response to ionizing radiation] which results in increased expression of ATG5 protein, in Breast, Cell Line, Tumor (PMID 33355008)
- [the compound affects cellular response to ionizing radiation] which results in increased expression of ATG7 protein, in Breast, Cell Line, Tumor (PMID 33355008)
- [the compound affects cellular response to ionizing radiation] which results in increased expression of BAX protein, in Breast, Cell Line, Tumor (PMID 33355008)
- the compound inhibits the reaction [[Tetradecanoylphorbol Acetate co-treated with Dimethyl Sulfoxide] results in increased neutrophil extracellular trap], in HL-60 Cells, Neutrophils (PMID 38341106)
- the compound inhibits the reaction [[[Tetradecanoylphorbol Acetate co-treated with Dimethyl Sulfoxide] results in increased neutrophil extracellular trap] which results in increased activity of MPO protein], in HL-60 Cells, Neutrophils (PMID 38341106)

Compound: GSK484 (MeSH C000730139)
